Disease: Smith-Kingsmore syndrome
KEGG disease H01928
Also called: Macrocephaly-intellectual disability-neurodevelopmental disorder-small thorax syndrome
Category: Congenital malformation

Smith-Kingsmore syndrome (SKS), also known as macrocephaly-intellectual disability-neurodevelopmental disorder-small thorax syndrome (MINDS syndrome), is a rare autosomal dominant disorder. Heterozygous mutations in MTOR gene have been shown to underlie SKS. The most consistent findings in SKS are intellectual disability (ID), developmental delay, megalencephaly, and seizures. There is moderate clinical variability, ranging from patients with macrocephaly, mild ID, and no convulsions, to severe forms in patients with intractable epilepsy, megalencephaly, severe ID, and autistic spectrum disorder.

## Genes
* MTOR (mechanistic target of rapamycin kinase)

## Pathways
* mTOR signaling pathway (hsa04150)

## Networks
* mTOR signaling (nt06522)

## Classification
* Human diseases in ICD-11 classification > 20 Developmental anomalies > LD90  Conditions with disorders of intellectual development as a relevant clinical feature
* Pathway-based classification of diseases > Signal transduction > nt06522  mTOR signaling

## Cross-references
* ICD-11: LD90.Y
* OMIM: 616638

## References
* Gordo G et al. mTOR mutations in Smith-Kingsmore syndrome: Four additional patients and a review. Clin Genet 93:762-775 (2018) doi:10.1111/cge.13135
* Moosa S et al. Smith-Kingsmore syndrome: A third family with the MTOR mutation c.5395G>A p.(Glu1799Lys) and evidence for paternal gonadal mosaicism. Am J Med Genet A 173:264-267 (2017) PMID:27753196 [mTOR]
